Relations of Homo sapiens COX20P1 in Comparative Toxicogenomics Database, through Pathway Commons

COX20P1 is affected by aristolochic acid A [PMID 33212167].